Organism: Bordetella avium 197N
Source: RegPrecise 3
Regulator type: Transcription factor
Size: 1 genes in 1 operons
Method: comparative genomics reconstruction; positions are relative to the first gene's start codon

Regulated operons:
Operon PF00583
  Site: CGTGGCACCTA-(13)-TATGGTGCTTT-(2)-ATAATGCCACG at -106 (score 12.9)
  PF00583 (BAV1624): GCN5-related N-acetyltransferase (GNAT) domain

Regulon: PdxW regulon
Biological process: Pyridoxine/pyridoxal homeostasis
Effector: Pyridoxal-5-phosphate
Regulator family: GntR/MocR
Regulator locus tag: BAV1623
Regulog: PdxW - Alcaligenaceae
